Complex: AZIN1-OAZ1 complex
Species: Homo sapiens
Database: CORUM
Description: Azin binds with high affinity to OAZ1 and suppresses the formation of the OAZ1-ODC1 complex (Corum-ID:8864) to restore ODC activity (PMID:19399584).
Synonyms: AzIN-Az1 complex
Functions: regulation of polyamine biosynthetic process; ornithine decarboxylase regulator activity; positive regulation of ornithine catabolic process
Cell line: in vitro
Purification: x-ray crystallography
Reference: PMID 26305948

Subunits (2):
- OAZ1 (ornithine decarboxylase antizyme 1): Ornithine decarboxylase antizyme 1
- AZIN1 (antizyme inhibitor 1): Antizyme inhibitor 1
